Curated chemical-gene interactions, Comparative Toxicogenomics Database
Organism: Hypophthalmichthys molitrix

The compound results in increased expression of mRNA:
- FOSAB, JUN, MYCA (PMID 24574083)

Compound: Microcystins (MeSH D052998)
